Automatic matches of the figure's words to Homo sapiens gene names (unchecked): FAS, FADD, BID, XIAP, MUC1, BAX, MEI1
Automatic matches of the figure's words to Mus musculus gene names (unchecked): Fasl, Fas, Fadd, Bid, Xiap, Muc1, Bax, Mei1

Caption: Schematic representation of the role of MUC1 in apoptosis. MUC1 interacts with FADD DED, blocking the formation of DISC and suppressing the induction of the extrinsic apoptotic pathway. Direct association with caspase-8 inhibits its activation. In addition, MUC1-C suppresses Bax translocation to the MOM and cytochrome c release. Binding of MUC1 to the HSP90/HSP70 complex weakens the activation of the mitochondrial pathway. Moreover, direct binding of MUC1 to the p53 regulatory domain is associated with stimulation of growth-arresting gene transcription, thereby inhibiting apoptosis. Bcl, B-cell lymphoma; Bax, Bcl-2-associated X protein; Bcl-xL, Bcl-extra large; MUC1, mucin 1; FADD, FAS-associated with death domain; DED, death effector domain; DISC, death inducing signaling complex; MUC1-C, MUC1 C-terminal subunit; MOM, mitochondrial outer membrane; HSP, heat shock protein; FasL, fatty acid synthetase ligand; FLIP, FLICE (FADD-like IL-1β-converting enzyme)-inhibitory protein; Bid, BH3 interacting domain death agonist; Mcl-1, induced myeloid leukemia cell differentiation protein; NOXA, NADPH oxidase activator; PUMA, p53 upregulated modulator of apoptosis; Smac, second mitochondria-derived activator of caspase; XIAP, X-linked inhibitor of apoptosis protein.
Paper: MUC1 is an oncoprotein with a significant role in apoptosis (Review). Katarzyna Supruniuk, et al. Int J Oncol. 2021 Sep;59(3):68. PMC8360618, F3
Pathway figure: MUC1 is an oncoprotein with a significant role in apoptosis (Review)
